Pathway figure: BBR and its derivatives are involved in autophagy mechanisms
Paper: Berberine and its derivatives: mechanisms of action in myocardial vascular endothelial injury - a review. Wenhui Zhang, et al. Front Pharmacol. 2025;16(NA). PMC11914797, F5
Automatic matches of the figure's words to Homo sapiens gene names (unchecked): MTOR, ATG14, DEPTOR, MLST8, ULK1, CGAS, TFEB, CD44, PINK1

Caption: BBR and its derivatives are involved in autophagy mechanisms. They influence the autophagy by inhibiting the JNK and AMPK signaling pathways, enhancing the mitochondrial PINK1/Parkin signaling pathway, and influencing ferroptosis regulatory processes, sharp arrows (→) indicate stimulation, and blunt arrows (⊥) indicate inhibition. The figure was drawn using Figdraw
